SEED subsystem: Pentose phosphate pathway

The non-oxidative branch of Pentose Phosphate Pathway (PPP), leading to formation of pentose phosphates (precursors to ribose and deoxyribose) and erythrose-4-phosphate (precursor to aromatic amino acids) is essential and ubiquitously present in bacteria. The oxidative branch, on the other hand, can be bypassed by utilizing other entrances into non-oxidative branch: from phosphoglyceraldehyde and fructose-6-P (via transaldolase) (variant code 2), from D-gluconate (via gluconate kinase EC:2.7.1.12) (variant code 4), etc